# HrcA regulon

Organism: Mycobacterium sp. JLS
Source: RegPrecise 3
Regulator type: Transcription factor
Regulation mode: repressor
Size: 5 genes in 4 operons
Method: comparative genomics reconstruction; positions are relative to the first gene's start codon

Regulated operons:
- hsp18. Site: CTAGCACTCGCATGTGTCGAGTGCTAA at -99 (score 7). Genes: hsp18 (Mjls_4761): Small heat shock protein 18.
- groS-groL. Site: CTAGCACTCGCATGTATAGAGTGCTAG at -86 (score 7). Genes: groS (Mjls_1180): Heat shock protein 60 family co-chaperone GroES; groL (Mjls_1181): Heat shock protein 60 family chaperone GroEL.
- COG2331. Site: CTAGCACTTGAGCCGGTAGAGTGCTAA at -53 (score 6.8). Genes: COG2331 (Mjls_4670): Conserved hypothetical protein.
- groL2. Sites: CTTGCACTCTCCCTGGTCGAGTGCTAA at -176 (score 6.8); CTGGCACTCGCGACCGGTGAGTGCTAG at -141 (score 6.8). Genes: groL2 (Mjls_0598): Heat shock protein 60 family chaperone GroEL.

Biological process: Heat shock response
Effector: Heat shock
Regulator family: HrcA
Regulator locus tag: Mjls_3471
Regulog: HrcA - Mycobacteriaceae
